Relations of Homo sapiens MIR2116 in Comparative Toxicogenomics Database, through Pathway Commons

MIR2116 is affected by decabromodiphenyl ether [PMID 34166751]; isoprene [PMID 31765140]; methylisothiazolinone [PMID 31629900]; paraquat [PMID 28619522]; sodium arsenite [PMID 28972549].